MNXR204290: reaction in the MetaNetX namespace

Reaction: UDP + (Gal)3 (GalNac)1 (Glc)1 (GlcNac)1 (LFuc)1 (Cer)1 = UDP-alpha-D-galactose + (Gal)2 (GalNAc)1 (Glc)1 (GlcNAc)1 (LFuc)1 (Cer)1
Not balanced or not checked.
Compounds:
- UDP (MNXM1102128; chebi:58223), C9H11N2O12P2, charge -3, SMILES O=C1C=CN([C@@H]2O[C@H](COP(=O)([O-])OP(=O)([O-])[O-])[C@@H](O)[C@H]2O)C(=O)N1
- (Gal)3 (GalNac)1 (Glc)1 (GlcNac)1 (LFuc)1 (Cer)1 (MNXM1563975; vmhM:galacgalfuc12gal14acglcgalgluside_hs), C65H112N3O37*, charge 0, SMILES [*]C(=O)N[C@@H](CO[C@@H]1O[C@H](CO)[C@@H](O[C@@H]2O[C@H](CO)[C@H](O[C@H]3O[C@H](CO)[C@H](O)[C@H](O[C@@H]4O[C@H](CO)[C@@H](O)[C@H](O[C@@H]5O[C@H](CO)[C@H](O)[C@H](O[C@H]6O[C@H](CO)[C@H](O)[C@H](O)[C@H]6NC(C)=O)[C@H]5O[C@@H]5O[C@@H](C)[C@@H](O)[C@@H](O)[C@@H]5O)[C@H]4NC(C)=O)[C@H]3O)[C@H](O)[C@H]2O)[C@H](O)[C@H]1O)[C@H](O)/C=C/CCCCCCCCCCCCC
- UDP-alpha-D-galactose (MNXM1104754; chebi:66914), C15H22N2O17P2, charge -2, SMILES O=C1C=CN([C@@H]2O[C@H](COP(=O)([O-])OP(=O)([O-])O[C@H]3O[C@H](CO)[C@H](O)[C@H](O)[C@H]3O)[C@@H](O)[C@H]2O)C(=O)N1
- (Gal)2 (GalNAc)1 (Glc)1 (GlcNAc)1 (LFuc)1 (Cer)1 (MNXM1563882; vmhM:acgalfuc12gal14acglcgalgluside_hs), C59H102N3O32*, charge 0, SMILES [*]C(=O)N[C@@H](CO[C@@H]1O[C@H](CO)[C@@H](O[C@@H]2O[C@H](CO)[C@H](O)[C@H](O[C@@H]3O[C@H](CO)[C@@H](O)[C@H](O[C@@H]4O[C@H](CO)[C@H](O)[C@H](O[C@H]5O[C@H](CO)[C@H](O)[C@H](O)[C@H]5NC(C)=O)[C@H]4O[C@@H]4O[C@@H](C)[C@@H](O)[C@@H](O)[C@@H]4O)[C@H]3NC(C)=O)[C@H]2O)[C@H](O)[C@H]1O)[C@H](O)/C=C/CCCCCCCCCCCCC

The same reaction in each source database:
- VMH B3GNT311g: UDP-D-galactose(2-) + (Gal)2 (GalNAc)1 (Glc)1 (GlcNAc)1 (LFuc)1 (Cer)1 => h + UDP + (Gal)3 (GalNac)1 (Glc)1 (GlcNac)1 (LFuc)1 (Cer)1
